Organism: Homo sapiens
Source: miRTarBase
Content: experimentally tested microRNA to target interactions; genes are those of the organism named

Weak evidence from HITS-CLIP, PMID 19536157 (7):
- ASCL2 (achaete-scute family bHLH transcription factor 2)
- PDE4C (phosphodiesterase 4C)
- SPRED3 (sprouty related EVH1 domain containing 3)
- SUSD2 (sushi domain containing 2)
- SV2B (synaptic vesicle glycoprotein 2B)
- THBS2 (thrombospondin 2)
- TMPRSS6 (transmembrane serine protease 6)

Weak evidence from HITS-CLIP, PMID 23313552 (6):
- PTBP1 (polypyrimidine tract binding protein 1)
- MLLT1 (MLLT1 super elongation complex subunit)
- SMC1A (structural maintenance of chromosomes 1A)
- CAPZB (capping actin protein of muscle Z-line subunit beta)
- CREB3L2 (cAMP responsive element binding protein 3 like 2)
- ANGEL1 (angel homolog 1)

Weak evidence from HITS-CLIP, PMID 23824327 (25):
AKIRIN1 ANAPC7 DNAJC22 DPY19L1 FBXO2 GLRX2 GPHA2 HTR1F KLF2 LINC00598 MAP7 MUTYH NNT PCSK7 PHETA2 PTDSS2 RBM12B SACK1F SMARCE1 SNIP1 TMEM216 YTHDC1 ZNF442 ZNF799 ZNF829

Weak evidence from PAR-CLIP, HITS-CLIP, PMID 21572407 (1):
VAV3

Weak evidence from PAR-CLIP, PMID 20371350 (1):
- ERGIC2 (ERGIC and golgi 2)

Weak evidence from PAR-CLIP, PMID 21572407 (4):
- CAMSAP2 (calmodulin regulated spectrin associated protein family member 2)
- GIGYF1 (GRB10 interacting GYF protein 1)
- HDDC2 (HD domain containing 2)
- TENT4A (terminal nucleotidyltransferase 4A)

Weak evidence from PAR-CLIP, PMID 22012620 (6):
- GABRA5 (gamma-aminobutyric acid type A receptor subunit alpha5)
- PSAPL1 (prosaposin like 1)
- GNL1 (G protein nucleolar 1)
- MTRNR2L5 (MT-RNR2 like 5 (pseudogene))
- TSLP (thymic stromal lymphopoietin)
- RAB15 (RAB15, member RAS oncogene family)

Weak evidence from PAR-CLIP, PMID 22100165 (1):
RPS15A

Weak evidence from PAR-CLIP, PMID 22291592 (1):
ATG7

Weak evidence from PAR-CLIP, PMID 23446348 (3):
DYNLL2 FBXO17 PSD3

Weak evidence from PAR-CLIP, PMID 23592263 (26):
DDN, MAP3K9, MARCKSL1, ATXN7L3B, GPR75, FAM217B, TMEM91, BTG2, KLHL12, PCSK2, PALM2AKAP2, CALR, SEH1L, PPP1R15B, GBA2, KLF13, TMBIM4, ZNF3, NLRP6, TGOLN2, PTP4A2, ZNF85, ARID1A, GRINA, POFUT1,
DNAJB9

Weak evidence from PAR-CLIP, PMID 24398324 (1):
- CASTOR2 (cytosolic arginine sensor for mTORC1 subunit 2)

Weak evidence from PAR-CLIP, PMID 26701625 (9):
- CALM3 (calmodulin 3)
- CASKIN2 (CASK interacting protein 2)
- EEF2 (eukaryotic translation elongation factor 2)
- GNA12 (G protein subunit alpha 12)
- MED16 (mediator complex subunit 16)
- MSX1 (msh homeobox 1)
- NCOR2 (nuclear receptor corepressor 2)
- PLEC (plectin)
- ZNF516 (zinc finger protein 516)

Weak evidence from PAR-CLIP, PMID 27292025 (3):
BCL2L11, ISY1, KCTD15

microRNA: hsa-miR-4518
